Air Pollutants (part 48 of 49)
Mus musculus, Comparative Toxicogenomics Database, MeSH D000393

- Air Pollutants results in increased eosinophil migration, in Lung (PMID 36068749)
- [Air Pollutants results in increased abundance of Particulate Matter] which affects epinephrine metabolic process, in Urine (PMID 33241196)
- [[Air Pollutants results in increased abundance of Particulate Matter] which affects epinephrine metabolic process] which results in increased abundance of Epinephrine, in Urine (PMID 33241196)
- [Air Pollutants results in increased abundance of Ozone] which results in increased epithelial to mesenchymal transition, in Bronchi, Epithelial Cells (PMID 29791759)
- CTNNAL1 protein inhibits the reaction [[Air Pollutants results in increased abundance of Ozone] which results in increased epithelial to mesenchymal transition], in Bronchi, Epithelial Cells (PMID 29791759)
- [Air Pollutants results in increased abundance of Particulate Matter] which results in decreased establishment of endothelial intestinal barrier, in Intestines (PMID 39979029)
- Air Pollutants affects exploration behavior (PMID 32450181)
- [Air Pollutants results in increased abundance of Particulate Matter] which results in decreased fat cell proliferation, in Body Regions (PMID 36858098)
- [Air Pollutants results in increased abundance of Particulate Matter] which affects fatty acid metabolic process, in Liver (PMID 36858098)
- [[Air Pollutants results in increased abundance of Particulate Matter] which affects fatty acid metabolic process] which results in decreased abundance of Fatty Acids, Nonesterified, in Liver (PMID 36858098)
- Air Pollutants results in increased glial cell activation, in Hippocampus (PMID 32450181)
- [Air Pollutants results in increased abundance of Particulate Matter] which affects glucose import, in Adipose Tissue, Brown (PMID 32780721, 33241196)
- [[Air Pollutants results in increased abundance of Particulate Matter] which affects glucose import] which results in decreased import of Deoxyglucose analog, in Adipose Tissue, Brown (PMID 33241196)
- [[Air Pollutants results in increased abundance of Particulate Matter] which affects glucose import] which results in decreased uptake of Glucose, in Adipose Tissue, Brown (PMID 32780721)
- [Air Pollutants results in increased abundance of Particulate Matter] which affects glucose metabolic process, in Blood (PMID 39002939)
- [[Air Pollutants results in increased abundance of Particulate Matter] which affects glucose metabolic process] which results in increased abundance of Glucose, in Blood (PMID 39002939)
- [[Air Pollutants results in increased abundance of Particulate Matter] which results in increased susceptibility to Dietary Fats] which affects glucose metabolic process, in Blood (PMID 37062408)
- [[[Air Pollutants results in increased abundance of Particulate Matter] which results in increased susceptibility to Dietary Fats] which affects glucose metabolic process] which results in increased abundance of Glucose, in Blood (PMID 37062408)
- NLRP3 protein affects the reaction [[[[Air Pollutants results in increased abundance of Particulate Matter] which results in increased susceptibility to Dietary Fats] which affects glucose metabolic process] which results in increased abundance of Glucose], in Blood (PMID 37062408)
- [Air Pollutants results in increased abundance of Particulate Matter] affects the reaction [PRKAA2 protein affects glutathione biosynthetic process], in Lung (PMID 29753072)
- [Air Pollutants results in increased abundance of Particulate Matter] affects the reaction [PRKAA2 protein affects glutathione biosynthetic process], in Heart (PMID 29753072)
- [Air Pollutants results in increased abundance of Particulate Matter] which affects glutathione biosynthetic process, in Lung (PMID 29753072)
- [Air Pollutants results in increased abundance of Particulate Matter] which affects glutathione biosynthetic process, in Heart (PMID 29753072)
- PRKAA2 protein affects the reaction [[Air Pollutants results in increased abundance of Particulate Matter] which affects glutathione biosynthetic process], in Lung (PMID 29753072)
- PRKAA2 protein affects the reaction [[Air Pollutants results in increased abundance of Particulate Matter] which affects glutathione biosynthetic process], in Heart (PMID 29753072)
- [Air Pollutants results in increased abundance of Particulate Matter] which affects glutathione metabolic process, in Lung (PMID 33780121, 35795853)
- [[Air Pollutants results in increased abundance of Particulate Matter] which affects glutathione metabolic process] which results in decreased abundance of Glutathione, in Lung (PMID 33780121, 35795853)
- [[Air Pollutants results in increased abundance of Particulate Matter] which co-treated with Lipopolysaccharides] affects glutathione metabolic process, in Spleen (PMID 35098763)
- [[Air Pollutants results in increased abundance of Particulate Matter] which co-treated with Lipopolysaccharides] affects glutathione metabolic process, in Kidney (PMID 35098763)
- [[[Air Pollutants results in increased abundance of Particulate Matter] which co-treated with Lipopolysaccharides] affects glutathione metabolic process] which results in decreased abundance of Glutathione, in Spleen (PMID 35098763)
- [[[Air Pollutants results in increased abundance of Particulate Matter] which co-treated with Lipopolysaccharides] affects glutathione metabolic process] which results in decreased abundance of Glutathione, in Kidney (PMID 35098763)
- [Air Pollutants results in increased abundance of Particulate Matter] which results in increased glutathione metabolic process, in Neural Stem Cells, Cell Line, Tumor (PMID 35608139)
- [[Air Pollutants results in increased abundance of Particulate Matter] which results in increased glutathione metabolic process] which results in decreased abundance of Glutathione, in Neural Stem Cells, Cell Line, Tumor (PMID 35608139)
- salvianolic acid B inhibits the reaction [[[Air Pollutants results in increased abundance of Particulate Matter] which affects glutathione metabolic process] which results in decreased abundance of Glutathione], in Lung (PMID 35795853)
- ST2825 inhibits the reaction [[[Air Pollutants results in increased abundance of Particulate Matter] which affects glutathione metabolic process] which results in decreased abundance of Glutathione], in Lung (PMID 35795853)
- [Air Pollutants results in increased abundance of Particulate Matter] which affects glycerophospholipid metabolic process, in Liver (PMID 36858098)
- [[Air Pollutants results in increased abundance of Particulate Matter] which affects glycerophospholipid metabolic process] which results in increased abundance of lysophosphatidylethanolamine, in Liver (PMID 36858098)
- [[Air Pollutants results in increased abundance of Particulate Matter] which affects glycerophospholipid metabolic process] which results in increased abundance of Phosphatidic Acids, in Liver (PMID 36858098)
- [[Air Pollutants results in increased abundance of Particulate Matter] which affects glycerophospholipid metabolic process] which results in increased abundance of Phosphatidylcholines, in Liver (PMID 36858098)
- [[Air Pollutants results in increased abundance of Particulate Matter] which affects glycerophospholipid metabolic process] which results in increased abundance of phosphatidylethanolamine, in Liver (PMID 36858098)
- [[Air Pollutants results in increased abundance of Particulate Matter] which affects glycerophospholipid metabolic process] which results in increased abundance of Phosphatidylinositols, in Liver (PMID 36858098)
- [[Air Pollutants results in increased abundance of Particulate Matter] which affects glycerophospholipid metabolic process] which results in increased abundance of Phosphatidylserines, in Liver (PMID 36858098)
- [Air Pollutants results in increased abundance of Particulate Matter] which affects glycogen metabolic process, in Liver (PMID 32780721)
- [[Air Pollutants results in increased abundance of Particulate Matter] which affects glycogen metabolic process] which results in decreased abundance of Glycogen, in Liver (PMID 32780721)
- [Air Pollutants results in increased abundance of Particulate Matter] which affects host-mediated regulation of intestinal microbiota composition, in Intestines (PMID 39979029)
- [Air Pollutants results in increased abundance of [Ozone co-treated with Soot]] which affects hydrogen peroxide metabolic process, in Lung (PMID 34911549)
- [[Air Pollutants results in increased abundance of [Ozone co-treated with Soot]] which affects hydrogen peroxide metabolic process] which results in increased abundance of Hydrogen Peroxide, in Lung (PMID 34911549)
- [[Air Pollutants results in increased abundance of Particulate Matter] which co-treated with Ovalbumin] results in increased IgE immunoglobulin complex, circulating, in Serum (PMID 32846909)
- Air Pollutants affects inflammatory response (PMID 24045146)
- [Air Pollutants results in increased abundance of [Carbon Monoxide co-treated with Nitrogen Oxides co-treated with Sulfur Dioxide]] which results in increased inflammatory response, in Bronchi, Epithelial Cells (PMID 29621558)
- [[Air Pollutants results in increased abundance of Particulate Matter] which co-treated with Lipopolysaccharides] results in increased inflammatory response, in Spleen (PMID 35098763)
- [[Air Pollutants results in increased abundance of Particulate Matter] which co-treated with Lipopolysaccharides] results in increased inflammatory response, in Intestines (PMID 35098763)
- [[Air Pollutants results in increased abundance of Particulate Matter] which co-treated with Lipopolysaccharides] results in increased inflammatory response, in Kidney (PMID 35098763)
- [Air Pollutants results in increased abundance of Particulate Matter] which results in increased inflammatory response, in Lung (PMID 30682754, 38698414)
- [Air Pollutants results in increased abundance of Particulate Matter] which results in increased inflammatory response, in Pulmonary Artery (PMID 30682754)
- [Air Pollutants results in increased abundance of Particulate Matter] which results in increased inflammatory response, in Skin (PMID 29731195)
- [Air Pollutants results in increased abundance of Particulate Matter] which results in increased inflammatory response, in Bronchi, Epithelial Cells (PMID 29621558)
- [Air Pollutants results in increased abundance of Particulate Matter] which results in increased inflammatory response, in Hypothalamus (PMID 25358444)
- [Air Pollutants results in increased abundance of Particulate Matter] which results in increased inflammatory response, in Blood (PMID 24886175, 25358444)
- [Air Pollutants results in increased abundance of Particulate Matter] which results in increased inflammatory response, in Viscera, Adipose Tissue (PMID 25358444)
- [Air Pollutants results in increased abundance of Particulate Matter] which results in increased inflammatory response, in Intestines (PMID 35098763)
- [[Air Pollutants results in increased abundance of Particulate Matter] which results in increased inflammatory response] which results in increased abundance of oxidized-L-alpha-1-palmitoyl-2-arachidonoyl-sn-glycero-3-phosphorylcholine, in Hypothalamus (PMID 25358444)
- [[Air Pollutants results in increased abundance of Particulate Matter] which results in increased inflammatory response] which results in increased monocyte migration into blood stream, in Blood (PMID 25358444)
- Air Pollutants results in increased inflammatory response, in Heart (PMID 31313453)
- N-(3,5-bis(trifluoromethyl)phenyl)-5-chloro-2-hydroxybenzamide inhibits the reaction [[Air Pollutants results in increased abundance of Particulate Matter] which results in increased inflammatory response], in Blood (PMID 25358444)
- N-(3,5-bis(trifluoromethyl)phenyl)-5-chloro-2-hydroxybenzamide inhibits the reaction [[Air Pollutants results in increased abundance of Particulate Matter] which results in increased inflammatory response], in Viscera, Adipose Tissue (PMID 25358444)
- N-(3,5-bis(trifluoromethyl)phenyl)-5-chloro-2-hydroxybenzamide inhibits the reaction [[[Air Pollutants results in increased abundance of Particulate Matter] which results in increased inflammatory response] which results in increased monocyte migration into blood stream], in Blood (PMID 25358444)
- [PRKAA2 protein affects the susceptibility to [Air Pollutants results in increased abundance of Particulate Matter]] which affects inflammatory response, in Lung (PMID 29753072)
- Air Pollutants promotes the reaction [OVAL protein results in increased inflammatory response to antigenic stimulus], in Lung (PMID 28495853)
- [Air Pollutants results in increased abundance of Particulate Matter] which results in decreased learning (PMID 32569800)
- Acetylcysteine inhibits the reaction [[PRKAA2 protein affects the susceptibility to [Air Pollutants results in increased abundance of Particulate Matter]] which affects leukocyte migration], in Lung (PMID 29753072)
- [PRKAA2 protein affects the susceptibility to [Air Pollutants results in increased abundance of Particulate Matter]] which affects leukocyte migration, in Lung (PMID 29753072)
- [Air Pollutants results in increased abundance of [Ozone co-treated with Soot]] which results in increased leukocyte migration involved in inflammatory response, in Lung (PMID 34911549)
- [[Air Pollutants results in increased abundance of [Ozone co-treated with Soot]] which results in increased leukocyte migration involved in inflammatory response] which results in increased neutrophil migration, in Lung (PMID 34911549)
- [Air Pollutants results in increased abundance of Ozone] which results in increased leukocyte migration involved in inflammatory response, in Lung (PMID 34911549)
- [[Air Pollutants results in increased abundance of Ozone] which results in increased leukocyte migration involved in inflammatory response] which results in increased neutrophil migration, in Lung (PMID 34911549)
- [[Air Pollutants results in increased abundance of Particulate Matter] which co-treated with Ovalbumin] results in increased leukocyte migration involved in inflammatory response, in Lung (PMID 36068749)
- [Air Pollutants results in increased abundance of Particulate Matter] which results in increased leukocyte migration involved in inflammatory response, in Lung (PMID 33780121, 34029838, 34416640)
- [Air Pollutants results in increased abundance of Particulate Matter] which results in increased leukocyte migration involved in inflammatory response, in Adipose Tissue, Brown (PMID 33241196)
- [Air Pollutants results in increased abundance of Particulate Matter] which results in increased leukocyte migration involved in inflammatory response, in Placenta (PMID 39002939)
- [Air Pollutants results in increased abundance of Particulate Matter] which results in increased leukocyte migration involved in inflammatory response, in Liver (PMID 39979029)
- [[Air Pollutants results in increased abundance of Particulate Matter] which results in increased leukocyte migration involved in inflammatory response] which results in increased lymphocyte migration, in Lung (PMID 33780121)
- [[Air Pollutants results in increased abundance of Particulate Matter] which results in increased leukocyte migration involved in inflammatory response] which results in increased macrophage migration, in Lung (PMID 33780121)
- [[Air Pollutants results in increased abundance of Particulate Matter] which results in increased leukocyte migration involved in inflammatory response] which results in increased macrophage migration, in Lung, Macrophages (PMID 35795853)
- [[Air Pollutants results in increased abundance of Particulate Matter] which results in increased leukocyte migration involved in inflammatory response] which results in increased neutrophil migration, in Lung (PMID 33780121)
- [[Air Pollutants results in increased abundance of Particulate Matter] which results in increased leukocyte migration involved in inflammatory response] which results in increased neutrophil migration, in Lung, Neutrophils (PMID 35795853)
- benzyloxycarbonyltyrosyl-valyl-alanyl-aspartic acid fluoromethyl ketone inhibits the reaction [[Air Pollutants results in increased abundance of Particulate Matter] which results in increased leukocyte migration involved in inflammatory response], in Lung (PMID 34029838)
- salvianolic acid B inhibits the reaction [[Air Pollutants results in increased abundance of Particulate Matter] which results in increased leukocyte migration involved in inflammatory response], in Lung (PMID 35795853)
- salvianolic acid B inhibits the reaction [[[Air Pollutants results in increased abundance of Particulate Matter] which results in increased leukocyte migration involved in inflammatory response] which results in increased macrophage migration], in Lung, Macrophages (PMID 35795853)
- salvianolic acid B inhibits the reaction [[[Air Pollutants results in increased abundance of Particulate Matter] which results in increased leukocyte migration involved in inflammatory response] which results in increased neutrophil migration], in Lung, Neutrophils (PMID 35795853)
- ST2825 inhibits the reaction [[Air Pollutants results in increased abundance of Particulate Matter] which results in increased leukocyte migration involved in inflammatory response], in Lung (PMID 35795853)
- ST2825 inhibits the reaction [[[Air Pollutants results in increased abundance of Particulate Matter] which results in increased leukocyte migration involved in inflammatory response] which results in increased macrophage migration], in Lung, Macrophages (PMID 35795853)
- ST2825 inhibits the reaction [[[Air Pollutants results in increased abundance of Particulate Matter] which results in increased leukocyte migration involved in inflammatory response] which results in increased neutrophil migration], in Lung, Neutrophils (PMID 35795853)
- Acetylcysteine inhibits the reaction [[[Air Pollutants results in increased abundance of Particulate Matter] which results in increased lipid catabolic process] which results in increased abundance of 4-hydroxy-2-nonenal], in Lung (PMID 29753072)
- Acetylcysteine inhibits the reaction [PRKAA2 protein affects the reaction [[[Air Pollutants results in increased abundance of Particulate Matter] which results in increased lipid catabolic process] which results in increased abundance of 4-hydroxy-2-nonenal]], in Lung (PMID 29753072)
- [Air Pollutants results in increased abundance of Ozone] which results in increased lipid catabolic process, in Pulmonary Alveoli (PMID 25010831)
- [Air Pollutants results in increased abundance of Particulate Matter] promotes the reaction [[Lipopolysaccharides affects lipid catabolic process] which results in increased abundance of Malondialdehyde], in Spleen (PMID 35098763)
- [Air Pollutants results in increased abundance of Particulate Matter] which affects lipid catabolic process, in Kidney (PMID 35098763)
- [[Air Pollutants results in increased abundance of Particulate Matter] which affects lipid catabolic process] which results in increased abundance of Malondialdehyde, in Kidney (PMID 35098763)
- [[Air Pollutants results in increased abundance of Particulate Matter] which co-treated with Lipopolysaccharides] affects lipid catabolic process, in Kidney (PMID 35098763)
- [[[Air Pollutants results in increased abundance of Particulate Matter] which co-treated with Lipopolysaccharides] affects lipid catabolic process] which results in increased abundance of Malondialdehyde, in Kidney (PMID 35098763)
- [Air Pollutants results in increased abundance of Particulate Matter] which results in increased lipid catabolic process, in Lung (PMID 29753072)
- [Air Pollutants results in increased abundance of Particulate Matter] which results in increased lipid catabolic process, in Plasma (PMID 30391838)
- [Air Pollutants results in increased abundance of Particulate Matter] which results in increased lipid catabolic process, in Brain, Olfactory Bulb (PMID 30391838)
- [Air Pollutants results in increased abundance of Particulate Matter] which results in increased lipid catabolic process, in Brain, Hippocampus (PMID 30391838)
- [Air Pollutants results in increased abundance of Particulate Matter] which results in increased lipid catabolic process, in Heart (PMID 29753072)
- [[Air Pollutants results in increased abundance of Particulate Matter] which results in increased lipid catabolic process] which results in increased abundance of 4-hydroxy-2-nonenal, in Lung (PMID 29753072)
- [[Air Pollutants results in increased abundance of Particulate Matter] which results in increased lipid catabolic process] which results in increased abundance of 4-hydroxy-2-nonenal, in Heart (PMID 29753072)
- [[Air Pollutants results in increased abundance of Particulate Matter] which results in increased lipid catabolic process] which results in increased abundance of Malondialdehyde, in Plasma (PMID 30391838)
- [[Air Pollutants results in increased abundance of Particulate Matter] which results in increased lipid catabolic process] which results in increased abundance of Malondialdehyde, in Brain, Olfactory Bulb (PMID 30391838)
- [[Air Pollutants results in increased abundance of Particulate Matter] which results in increased lipid catabolic process] which results in increased abundance of Malondialdehyde, in Brain, Hippocampus (PMID 30391838)
- PRKAA2 protein affects the reaction [[[Air Pollutants results in increased abundance of Particulate Matter] which results in increased lipid catabolic process] which results in increased abundance of 4-hydroxy-2-nonenal], in Lung (PMID 29753072)
- PRKAA2 protein affects the reaction [[[Air Pollutants results in increased abundance of Particulate Matter] which results in increased lipid catabolic process] which results in increased abundance of 4-hydroxy-2-nonenal], in Heart (PMID 29753072)
- sodium bisulfide inhibits the reaction [[Air Pollutants results in increased abundance of Ozone] which results in increased lipid catabolic process], in Pulmonary Alveoli (PMID 25010831)
- [Air Pollutants results in increased abundance of Particulate Matter] which results in decreased lipid droplet formation, in Liver (PMID 36858098)
- [Air Pollutants results in increased abundance of Particulate Matter] which results in increased lipid droplet formation, in Adipose Tissue, Brown (PMID 33241196)
- [[Air Pollutants results in increased abundance of Particulate Matter] which results in increased susceptibility to Dietary Fats] which results in increased lipid droplet formation, in Liver (PMID 37062408)
- NLRP3 protein affects the reaction [[[Air Pollutants results in increased abundance of Particulate Matter] which results in increased susceptibility to Dietary Fats] which results in increased lipid droplet formation], in Liver (PMID 37062408)
- [Air Pollutants results in increased abundance of Particulate Matter] which affects lipid metabolic process, in Liver (PMID 36858098)
- [[Air Pollutants results in increased abundance of Particulate Matter] which affects lipid metabolic process] which results in decreased abundance of Triglycerides, in Liver (PMID 36858098)
- [[Air Pollutants results in increased abundance of Particulate Matter] which affects lipid metabolic process] which results in increased abundance of Cholesterol, in Liver (PMID 36858098)
- [Air Pollutants results in increased abundance of Particulate Matter] which results in increased lipid oxidation, in Microglia, Cell Line, Transformed (PMID 34037319)
- [Air Pollutants results in increased abundance of Particulate Matter] which results in increased lipid oxidation, in Neural Stem Cells, Cell Line, Tumor (PMID 35608139)
- [[Air Pollutants results in increased abundance of Particulate Matter] which results in increased lipid oxidation] which results in increased abundance of Malondialdehyde, in Microglia, Cell Line, Transformed (PMID 34037319)
- [[Air Pollutants results in increased abundance of Particulate Matter] which results in increased lipid oxidation] which results in increased abundance of Malondialdehyde, in Neural Stem Cells, Cell Line, Tumor (PMID 35608139)
- Air Pollutants results in increased lipid oxidation, in Olfactory Bulb (PMID 27865893)
- Air Pollutants results in increased lipid oxidation, in Hippocampus (PMID 27865893)
- Air Pollutants results in increased lipid oxidation, in Cerebellum (PMID 27865893)
- Air Pollutants results in increased lipid oxidation, in Corpus Striatum (PMID 27865893)
- [Air Pollutants results in increased lipid oxidation] which results in increased abundance of Malondialdehyde, in Olfactory Bulb (PMID 27865893)
- [Air Pollutants results in increased lipid oxidation] which results in increased abundance of Malondialdehyde, in Hippocampus (PMID 27865893)
- [Air Pollutants results in increased lipid oxidation] which results in increased abundance of Malondialdehyde, in Cerebellum (PMID 27865893)
- [Air Pollutants results in increased lipid oxidation] which results in increased abundance of Malondialdehyde, in Corpus Striatum (PMID 27865893)
- Oils, Volatile inhibits the reaction [[Air Pollutants results in increased abundance of Particulate Matter] which results in increased lipid oxidation], in Microglia, Cell Line, Transformed (PMID 34037319)
- Oils, Volatile inhibits the reaction [[[Air Pollutants results in increased abundance of Particulate Matter] which results in increased lipid oxidation] which results in increased abundance of Malondialdehyde], in Microglia, Cell Line, Transformed (PMID 34037319)
- [Air Pollutants results in increased abundance of Particulate Matter] which affects lipopolysaccharide metabolic process, in Serum (PMID 39979029)
- [Air Pollutants results in increased abundance of Particulate Matter] which affects lipopolysaccharide metabolic process, in Liver (PMID 39979029)
- [[Air Pollutants results in increased abundance of Particulate Matter] which affects lipopolysaccharide metabolic process] which results in increased abundance of Lipopolysaccharides, in Serum (PMID 39979029)
- [[Air Pollutants results in increased abundance of Particulate Matter] which affects lipopolysaccharide metabolic process] which results in increased abundance of Lipopolysaccharides, in Liver (PMID 39979029)
- [Air Pollutants results in increased abundance of Particulate Matter] which results in decreased locomotion involved in locomotory behavior (PMID 30391838)
- Air Pollutants results in increased locomotion involved in locomotory behavior (PMID 32450181)
- Air Pollutants results in decreased locomotory exploration behavior (PMID 24690596)
- [Air Pollutants results in increased abundance of Particulate Matter] which results in decreased lung alveolus development, in Lung (PMID 29883952)
- [Air Pollutants results in increased abundance of Soot analog] which affects lymphocyte homeostasis, in Thymus Gland (PMID 35295157)
- [Air Pollutants results in increased abundance of Soot analog] which results in increased lymphocyte homeostasis, in Spleen (PMID 35295157)
- [[Air Pollutants results in increased abundance of Soot analog] which results in increased lymphocyte homeostasis] which results in increased lymphocyte proliferation, in Spleen (PMID 35295157)
- [[Air Pollutants results in increased abundance of Particulate Matter] which co-treated with Ovalbumin] results in increased lymphocyte migration, in Lung (PMID 36068749)
- Air Pollutants results in increased lymphocyte migration, in Lung (PMID 36068749)
- [Air Pollutants results in increased abundance of Soot analog] which results in increased lymphocyte proliferation, in Spleen (PMID 35295157)
- [Air Pollutants results in increased abundance of Particulate Matter] which results in increased macrophage migration, in Lung, Macrophages (PMID 35795853)
- [Air Pollutants results in increased abundance of Soot] which results in increased macrophage migration, in Lung (PMID 34911549)
- salvianolic acid B inhibits the reaction [[Air Pollutants results in increased abundance of Particulate Matter] which results in increased macrophage migration], in Lung, Macrophages (PMID 35795853)
- ST2825 inhibits the reaction [[Air Pollutants results in increased abundance of Particulate Matter] which results in increased macrophage migration], in Lung, Macrophages (PMID 35795853)
- [Air Pollutants results in increased abundance of Particulate Matter] which affects memory, in Hippocampus (PMID 34150234)
- [Air Pollutants results in increased abundance of Particulate Matter] which affects memory (PMID 39180775)
- [Air Pollutants results in increased abundance of Particulate Matter] which results in decreased memory, in Brain (PMID 37074955)
- [Air Pollutants results in increased abundance of Particulate Matter] which results in decreased memory (PMID 32569800)
- APP affects the reaction [[Air Pollutants results in increased abundance of Particulate Matter] which results in decreased memory], in Brain (PMID 37074955)
- [Air Pollutants results in increased abundance of Particulate Matter] which affects microglial cell activation, in Brain, Hippocampus (PMID 33794265)
- [Air Pollutants results in increased abundance of Particulate Matter] which results in increased microglial cell activation, in Arcuate Nucleus of Hypothalamus (PMID 25358444)
- [Air Pollutants results in increased abundance of Particulate Matter] which results in increased microglial cell activation, in Hypothalamus (PMID 32569800)
- [Air Pollutants results in increased abundance of Particulate Matter] which results in increased microglial cell activation, in Olfactory Bulb (PMID 32569800)
